col18a1a (ZFIN:ZDB-GENE-030516-3)
Organism: Danio rerio
Type: Gene Ontology causal activity model

Annotated activities:
- col18a1a acts causally upstream of or within neural crest cell migration [mutant phenotype: PMID 23349938]